Ligand: Wnt2
Organism: Drosophila melanogaster
Protein name: Protein Wnt-2

Receptors in cell-cell communication lists:
1. arr: listed by FlyPhoneDB, FlyPhoneDB2; WNT signaling pathway; high rank; annotation
2. fz (Frizzled): listed by FlyPhoneDB, FlyPhoneDB2; WNT signaling pathway; high rank; annotation
3. fz2 (Frizzled-2): listed by FlyPhoneDB, FlyPhoneDB2; WNT signaling pathway; high rank; annotation
4. fz3 (Frizzled-3): listed by FlyPhoneDB, FlyPhoneDB2; WNT signaling pathway; high rank; annotation
5. fz4 (Frizzled-4): listed by FlyPhoneDB, FlyPhoneDB2; WNT signaling pathway; high rank; annotation
6. otk (Tyrosine-protein kinase-like otk): listed by FlyPhoneDB, FlyPhoneDB2; other; high rank; annotation
7. otk2: listed by FlyPhoneDB, FlyPhoneDB2; other; high rank; annotation
8. ATP6AP2 (ATPase H(+)-transporting accessory protein 2): listed by FlyPhoneDB2; other; moderate rank; prediction
9. Reck: listed by FlyPhoneDB2; other; moderate rank; prediction
10. drl (Inactive tyrosine-protein kinase Drl): listed by FlyPhoneDB2; other; moderate rank; prediction
11. stan (Protocadherin-like wing polarity protein stan): listed by FlyPhoneDB2; other; moderate rank; prediction